Organism: Synechococcus sp. (strain RCC307)

Sub-pathway: oxaloacetate from (S)-malate (quinone route)
Step 1 of 1: Probable malate:quinone oxidoreductase, gene mqo (SynRCC307_0549), UniProt A5GRE3, EC 1.1.5.4
  (S)-malate + a quinone = a quinol + oxaloacetate [RHEA:46012]
  Cofactors: FAD
  Evidence for the pathway: by sequence model

Pathway: tricarboxylic acid cycle (carbohydrate metabolism) in Synechococcus sp. (strain RCC307).
